Automatic matches of the figure's words to Homo sapiens gene names (unchecked): PTEN, GRB2, MTOR, BAX, ALB, AIC, MIR126, MIR590, MIR874, MIR210, MIR23A, MIR382, MIR718, MIR155

Caption: Major groups of micro RNAs (miRNAs) and their related pathways by which they act on endothelial cells. In normoxia, HIF-1α is hydroxylated and ubiquinated. In hypoxia, hypoxia inducible factor-1α (HIF-1α) promotes angiogenesis by enhancing the expression of vascular endothelial growth factor-A (VEGF-A). MiRNAs act on the VEGF pathway and hepatocyte growth factor (HGF)/ tyrosine-protein kinase MET (c-MET), phosphoinositide 3-kinase (PI3K), signal transducer and activation of transcription-3 (STAT-3) and HIF signaling.
Paper: The Role and Expression of Angiogenesis-Related miRNAs in Gastric Cancer. Martina Giuppi, et al. Biology (Basel). 2021 Feb;10(2):146. PMC7918665, Figure 2
Pathway figure: Major groups of micro RNAs (miRNAs) and their related pathways by which they act on endothelial cells
